Upregulated lncRNA SNHG1 contributes to progression of non-small cell lung cancer through inhibition of miR-101-3p and activation of Wnt/Beta-catenin signaling pathway
Upregulated lncRNA SNHG1 contributes to progression of non-small cell lung cancer through inhibition of miR-101-3p and activation of Wnt/β-catenin signaling pathway. Yun Cui, et al. Oncotarget. 2017 Mar 14;8(11):17785-17794. PMC5392286, Figure 7

. The cartoon of the mechanism underlying the SNHG1-miR-101-3p-SOX9 axis in NSCLC.

Automatic matches of the figure's words to Homo sapiens gene names (unchecked): WNT4, WNT2B, WNT9B, WNT3A, WNT5B, WNT9A, SOX9, WNT10A, WNT16, WNT11, WNT3, CTNNB1, WNT1, WNT2, WNT10B, WNT7B, WNT6, WNT7A, WNT8A, WNT8B, WNT5A
